citrulline-nitric oxide cycle

Organism: Homo sapiens
Source: HumanCyc (Pathway Commons 12) PWY-4983

Nitric oxide (NO) plays an important role in cell signaling in the nervous system, and is implicated in synaptic plasticity. It also participates in the immunologic response to infection. In the vasculature NO relaxes smooth muscle and inhibits platelet and leukocyte adhesion. NO is synthesized from arginine by nitric oxide synthase (NOS), generating l-citrulline as a by-product. NO production is absolutely dependent on arginine availability. Arginine can be provided either by exogenous sources (via blood circulation) or by the citrulline-NO cycle. In this cycle, arginine is used by NOS forming NO and citrulline, and then regenerated from citrulline by the combined action of the enzymes cplx-6641 and cplx-6661. The citrulline-NO cycle functions in many different types of cells. It has been demonstrated in endothelial cells (PMID 2236071), macrophages (PMID 1731766), and the peripheral nervous system. The different enzymes of this cycle are coregulated. Coregulation of cplx-6582 and cplx-6641 has been shown in activated murine macrophage-like cells (PMID 7507106), in vascular smooth muscle cells (PMID 7511585), in in vivo-activated rat and mouse macrophages (PMID 8576237, 10409134), and in rodent and human pancreatic β-cells (PMID 7628352). In addition, a coinduction of cplx-6582, cplx-6641 and cplx-6661 has been demonstrated in PC12 cells (PMID 11072090).
Evidence (PubMed): 7507106

Steps in order, forming a cycle whose starting point here is arbitrary:

Step 1: 2 L-arginine + 3 NADPH + 4 oxygen + H+ → 2 L-citrulline + 2 nitric oxide + 3 NADP+ + 4 H2O
Inputs: 3 NADPH + 4 O2 + H+ + 2 arg
Outputs: 3 NADP+ + 4 H2O + 2 L-citrulline + 2 nitric oxide
Compartment: cytosol
Enzyme or catalyst: NOSIIB | cNOS (NOS3) [cytoplasm] | nNOS with cofactor tetrahydrobiopterin, Ca2+, a thiol, protoheme IX, FAD, FMN; inhibited by N-nitro-L-arginine | eNOS with cofactor tetrahydrobiopterin, Ca2+, a thiol, protoheme IX, FAD, FMN; inhibited by L-NG-methylarginine; inhibited by N-nitro-L-arginine | bNOS (NOS1) | iNOS with cofactor a thiol, FMN, tetrahydrobiopterin, FAD, protoheme IX; inhibited by ADT | iNOS (NOS2) [cytoplasm] (EC 1.14.13.39)
Where:
  nNOS = complex of 2 bNOS (NOS1)
  tetrahydrobiopterin: any of L-erythro-5,6,7,8-tetrahydrobiopterin
  a thiol = thiol
  N-nitro-L-arginine = N(gamma)-nitro-L-arginine
  eNOS = complex of 2 cNOS (NOS3)
  iNOS = complex of 2 iNOS (NOS2)
  ADT = androsta-1,4-diene-3,17-dione
Evidence (PubMed): 8879752, 7515611, 8910438, 7692964
Leads to: step 2

Step 2: L-aspartate + L-citrulline + ATP ↔ L-arginino-succinate + AMP + diphosphate + H+
Inputs: ATP + asp + L-citrulline
Outputs: diphosphate + L-arginino-succinate + H+ + AMP
Reversible.
Compartment: cytosol
Enzyme or catalyst: argininosuccinate synthase | argininosuccinate synthase; activated by Mg2+ | Argininosuccinate synthase (ASS1) [cytoplasm] (EC 6.3.4.5)
Where:
  L-arginino-succinate = (N(omega)-L-arginino)succinic acid
  argininosuccinate synthase = complex of 4 Argininosuccinate synthase (ASS1)
Evidence (PubMed): 6766737, 518841
Leads to: step 3

Step 3: L-arginino-succinate ↔ L-arginine + fumarate
Inputs: L-arginino-succinate
Outputs: fumarate + arg
Reversible.
Compartment: cytosol
Enzyme or catalyst: ASAL (ASL) [cytoplasm] | ASAL | argininosuccinate lyase (HS12378-MONOMER) (EC 4.3.2.1)
Where:
  ASAL = complex of 4 ASAL (ASL)
Evidence (PubMed): 6784763
Leads to: step 1

Participating genes (8): ASL, ASS1, HS12378-MONOMER, NOS1, NOS2, NOS3, NOSIIB, argininosuccinate synthase